Relations of Homo sapiens QARS1 in HumanCyc, through Pathway Commons
These relations were computed from reaction records, so a cited paper may support only one of the underlying steps.

QARS1 catalyses a step that follows the step catalysed by GLUL [PMID 8078941, 8551033, 9359847, 16267323, 18005987]; SLC38A1 [PMID 10891391]; SLC38A5; SLC3A2 [PMID 9878049, 10903140, 16055448]; SLC7A6 [PMID 9878049, 10903140, 16055448].
QARS1 catalyses a step that precedes the step catalysed by AK1; AK2 [PMID 5484814, 6182143, 8052601, 8078941, 8188258, 8449960 and 5 more]; AK3 [PMID 218813, 8078941]; AK4; AK5 [PMID 10215863]; AK7; AK8; AMPD1 [PMID 1429593, 8052601, 8078941, 8188258, 8449960, 9278442 and 5 more]; AMPD2 [PMID 1429593, 7646062, 8052601, 8078941, 8188258, 8449960 and 7 more]; AMPD3 [PMID 1429593, 8052601, 8078941, 8188258, 8449960, 9278442 and 5 more]; NT5C1A [PMID 8967393, 11133996]; NT5C1B [PMID 8052601, 8078941, 8188258, 8449960, 9278442, 11690631 and 5 more]; NT5C2; NT5C3A; NT5E.